A human signalling or metabolic network element (an asterisk marks a variant)

Definition:
mRNA(pre) // TARDBP* // mRNA

Steps:
1. The mutant TARDBP* fails to convert or move mRNA(pre) (RNA) to mRNA (RNA).

Variants:
* 23435v1 (TARDBP*)  TARDBP mutation

Metabolites:
* RNA (C00046)
* RNA (C00046)

Genes:
* TARDBP; TAR DNA binding protein (GeneID 23435)

Name of this network: Mutation-caused aberrant TDP43 to TDP-43-regulated splicing
KEGG network element N01155, Homo sapiens
Type: Variant

Network maps:
* Amyotrophic lateral sclerosis (nt06464)

Pathways:
* Amyotrophic lateral sclerosis (hsa05014)

Diseases:
* Amyotrophic lateral sclerosis (ALS) (H00058)

References:
* Shiga A et al. Alteration of POLDIP3 splicing associated with loss of function of TDP-43 in tissues affected with ALS. PLoS One 7:e43120 (2012) doi:10.1371/journal.pone.0043120
* Ling JP et al. TDP-43 repression of nonconserved cryptic exons is compromised in ALS-FTD. Science 349:650-5 (2015) doi:10.1126/science.aab0983
* Budini M et al. Autophagy and Its Impact on Neurodegenerative Diseases: New Roles for TDP-43 and C9orf72. Front Mol Neurosci 10:170 (2017) doi:10.3389/fnmol.2017.00170
* Liu EY et al. RNA metabolism in neurodegenerative disease. Dis Model Mech 10:509-518 (2017) doi:10.1242/dmm.028613
